A KEGG ortholog group

[Diseases]
* Disorders of adaptive immunity (H02526)

[Functional classification]
* KEGG Orthology (KO) > Not Included in Pathway or Brite > Unclassified: genetic information processing > Transcription

Name of this ortholog: MKL/myocardin-like protein
KEGG ortholog K22525
Symbol: MKL

[Genes in model organisms]
* Homo sapiens (human): MRTFB, MRTFA
* Mus musculus (house mouse): Mrtfa, Mrtfb
* Drosophila melanogaster (fruit fly): Mrtf
* Rattus norvegicus (rat): Mrtfb, Mrtfa
* Danio rerio (zebrafish): mrtfbb, mrtfab, mrtfba, mrtfaa

[References]
* Wang DZ et al. Potentiation of serum response factor activity by a family of myocardin-related transcription factors. Proc Natl Acad Sci U S A 99:14855-60 (2002) PMID:12397177
